Elacridar
Rattus norvegicus, Comparative Toxicogenomics Database, MeSH C083501

Elacridar results in decreased activity of protein:
- Abcg2 (PMID 18799806)

Interactions in context:
- Elacridar inhibits the reaction [ABCG2 protein affects the transport of Nitrofurantoin] (PMID 18799806)

Effects on cell and tissue processes:
- Elacridar promotes the reaction [Paraquat results in increased cell death], in Brain, Endothelial Cells, Cell Line (PMID 24105845)
- Elacridar results in decreased transepithelial transport, in Blood-Brain Barrier (PMID 26995013)
- [Elacridar results in decreased transepithelial transport] which results in decreased transport of methoxyfenozide, in Blood-Brain Barrier (PMID 26995013)
